Pathway figure: Methylene blue-induced neuronal protective mechanism against hypoxiareoxygenation stress
Paper: Methylene blue-induced neuronal protective mechanism against hypoxiareoxygenation stress. Myoung-Gwi Ryou, et al. Neuroscience. ;301:193-203. PMC4504792, Figure 6
Candidate Homo sapiens genes, from OCR of the figure and alias matching: MB, EPO, MTOR

Caption: 1) Ischemia and/or reperfusion damages cells and tissues by increased ROS and energy depletion which mediated by mitochondrial damage. 2) MB preserves mitochondria function, and increases intracellular O2 concentration and glucose uptake which culminate in restoration of ATP. 3) Increased energy production increases endogenous pyruvate and other glycolytic metabolites, which stabilize HIF-1α . Additionally, 4) MB enhances nuclear translocation of HIF-1α followed by activation of HIF-1. 5) HIF-1 activation stimulates several protein synthesis, including EPO. Activated EPO in turn activate mTOR signaling pathway. Activated mTOR transcriptionally increases HIF-1α. Therefore, MB could make HIF-1 being involved with protection of HT22 cells against ischemia-reperfusion injury. HIF-1α: Hypoxia inducible factor-1α;EPO: Erythroppietin; mTOR: mammalian target of Raoanycin; ROS: reactive oxygen species; ↓ Positive effect; ↓ Negative effect; * Activation.
